MNXR109474: cis-1,2-dihydro-3-ethylcatechol:NAD+ oxidoreductase

Reaction: NADH + H(+) + 3-ethylcatechol = cis-1,2-dihydro-3-ethylcatechol + NAD(+)
Mass and charge balanced.
Compounds:
- NADH (MNXM10; chebi:57945), C21H27N7O14P2, charge -2, SMILES NC(=O)C1=CN([C@@H]2O[C@H](COP(=O)([O-])OP(=O)([O-])OC[C@H]3O[C@@H](N4C=NC5=C4N=CN=C5N)[C@H](O)[C@@H]3O)[C@@H](O)[C@H]2O)C=CC1
- H(+) (MNXM1; mnx:PROTON), H, charge 1, SMILES [H+]
- 3-ethylcatechol (MNXM3484; chebi:16572), C8H10O2, charge 0, SMILES CCC1=C(O)C(O)=CC=C1
- cis-1,2-dihydro-3-ethylcatechol (MNXM3563; chebi:16843), C8H12O2, charge 0, SMILES CCC1=CC=C[C@H](O)[C@@H]1O
- NAD(+) (MNXM8; chebi:57540), C21H26N7O14P2, charge -1, SMILES NC(=O)C1=CC=C[N+]([C@@H]2O[C@H](COP(=O)([O-])OP(=O)([O-])OC[C@H]3O[C@@H](N4C=NC5=C4N=CN=C5N)[C@H](O)[C@@H]3O)[C@@H](O)[C@H]2O)=C1
EC numbers: 1.3.1.19 (cis-1,2-dihydrobenzene-1,2-diol dehydrogenase); 1.3.1.66 (cis-dihydroethylcatechol dehydrogenase)

The same reaction in each source database:
- KEGG R05313 (cis-1,2-dihydro-3-ethylcatechol:NAD+ oxidoreductase): cis-1,2-Dihydro-3-ethylcatechol + NAD+ <=> 3-Ethylcatechol + NADH + H+
- MetaCyc 1.3.1.66-RXN: NAD+ + (1S,2R)-3-ethylcyclohexa-3,5-diene-1,2-diol = H+ + NADH + 3-ethylcatechol
- MetaCyc RXN-24106: (1S,2R)-3-ethylcyclohexa-3,5-diene-1,2-diol + NAD+ => 3-ethylcatechol + NADH + H+
- Rhea 18101: cis-1,2-dihydro-3-ethylcatechol + NAD(+) = 3-ethylcatechol + NADH + H(+)
- ModelSEED rxn03624 (cis-1,2-Dihydro-3-ethylcatechol:NAD+ oxidoreductase; R05313; cis-1,2-dihydro-3-ethylcatechol:NAD+ oxidoreductase; cis-dihydroethylcatechol dehydrogenase): NAD + cis-1,2-Dihydro-3-ethylcatechol = NADH + H+ + 3-Ethylcatechol
